Fatty Acid Metabolism in an organism that the file does not name
Subsystem of OptFlux repository model iLB1027, a genome-scale metabolic model of an organism that the file does not name. It holds 2 reactions and 3 genes.
The model file names no subsystems; reactions are grouped by the subsystem or pathway that their identifiers have in BiGG, VMH, KEGG or MetaCyc, so a group may be only a fragment of its pathway.

1. Acyl-CoA synthetase (7:0) (FACOAL_70_c)
   ATP + Heptanoate + CoA → AMP + Diphosphate + heptanoyl-COA  (cytoplasm)
   Genes: G_310127 or G_301842

2. fatty-acyl-ACP hydrolase (n-C18:0) (FA180ACPH_h), EC 3.1.2.14
   Octadecanoyl-[acyl-carrier protein] (C18:0) + H2O → H+ + Acyl-carrier protein + Octadecanoate (C18:0)  (chloroplast)
   Genes: G_309713